Left side:
- N-(1-deoxy-beta-D-fructopyranos-1-yl)-L-alanine [N-(1-deoxy-β-D-fructopyranos-1-yl)-L-alanine betaine]: CHEBI:228141; formula C9H17NO7, charge 0; SMILES C[C@H]([NH2+]C[C@@]1(O)OC[C@@H](O)[C@@H](O)[C@@H]1O)C(=O)[O-]
- O2 [dioxygen]: CHEBI:15379; formula O2, charge 0; SMILES O=O
- H2O [water]: CHEBI:15377; formula H2O, charge 0; SMILES O
Right side:
- 2-dehydro-D-glucose [2-dehydro-D-glucopyranose]: CHEBI:16609; formula C6H10O6, charge 0; SMILES O=C1C(O)O[C@H](CO)[C@@H](O)[C@@H]1O
- L-alanine [L-alanine zwitterion]: CHEBI:57972; formula C3H7NO2, charge 0; SMILES C[C@H]([NH3+])C(=O)[O-]
- H2O2 [hydrogen peroxide]: CHEBI:16240; formula H2O2, charge 0; SMILES OO
Reaction SMILES (left to right): C[C@H]([NH2+]C[C@@]1(O)OC[C@@H](O)[C@@H](O)[C@@H]1O)C(=O)[O-].O=O.[H]O[H]>>O=C1C(O)O[C@H](CO)[C@@H](O)[C@@H]1O.C[C@H]([NH3+])C(=O)[O-].[H]OO[H]
Status: approved, chemically balanced.

Literature: PMID:14568004

These participants make up RHEA:77819: N-(1-deoxy-beta-D-fructopyranos-1-yl)-L-alanine + O2 + H2O = 2-dehydro-D-glucose + L-alanine + H2O2
Comment: Multi-step reaction: RHEA:77823 + RHEA:77827 Published in: Horiuchi, T., Kurokawa, T. and Saito, N. Purification and properties of fructosyl-amino acid oxidase from Corynebacterium sp. 2-4-1. Agr Biol Chem Tokyo 53 (1989) 103–110. DOI: 10.1080/00021369.1989.10869245
Specific form of: an N-(1-deoxy-beta-D-fructopyranos-1-yl)amine + O2 + H2O = an aliphatic amine + 2-dehydro-D-glucose + H2O2 (RHEA:77787)
